Reaction: UDP + H(+) + soyasapogenol-B-23-O-beta-D-glucoside = UDP-alpha-D-glucose + soyasapogenol B
Mass and charge balanced.
Compounds:
- UDP (MNXM1102128; chebi:58223), C9H11N2O12P2, charge -3, SMILES O=C1C=CN([C@@H]2O[C@H](COP(=O)([O-])OP(=O)([O-])[O-])[C@@H](O)[C@H]2O)C(=O)N1
- H(+) (MNXM1; mnx:PROTON), H, charge 1, SMILES [H+]
- soyasapogenol-B-23-O-beta-D-glucoside (MNXM82515; metacycM:CPD-9491), C36H60O8, charge 0, SMILES CC1(C)C[C@@H](O)[C@]2(C)CC[C@]3(C)C(=CC[C@@H]4[C@@]5(C)CC[C@H](O)[C@](C)(CO[C@@H]6O[C@H](CO)[C@@H](O)[C@H](O)[C@H]6O)[C@@H]5CC[C@]43C)[C@@H]2C1
- UDP-alpha-D-glucose (MNXM1364019; chebi:58885), C15H22N2O17P2, charge -2, SMILES O=C1C=CN([C@@H]2O[C@H](COP(=O)([O-])OP(=O)([O-])O[C@H]3O[C@H](CO)[C@@H](O)[C@H](O)[C@H]3O)[C@@H](O)[C@H]2O)C(=O)N1
- soyasapogenol B (MNXM731989; chebi:9209), C30H50O3, charge 0, SMILES CC1(C)C[C@@H](O)[C@]2(C)CC[C@]3(C)C(=CC[C@@H]4[C@@]5(C)CC[C@H](O)[C@](C)(CO)[C@@H]5CC[C@]43C)[C@@H]2C1

The same reaction in each source database:
- MetaCyc: UDP-alpha-D-glucose + soyasapogenol B => soyasapogenol-B-23-O-beta-D-glucoside + UDP + H+
- ModelSEED: UDP-glucose + Soyasapogenol B = UDP + 23-Glc-soyasapogenol B

Names: RXN-9037.c.metaexp.CPD-12575_CPD-9491
EC numbers: 2.4.1; 2.4.1.-
Source identifiers: MetaCyc RXN-9037, ModelSEED rxn37401
MetaNetX MNXR144106
